# PRKN
Organism: Homo sapiens

Complexes listed under this subunit:
1. PRKN x2 [PDB; PDB:6hue, PDB:5c1z, PDB:5c23]
2. PPD complex: PRKN, PARK7, PINK1 [CORUM, Compleat; PMID 19229105]